MNXR101829: Beta-N-acetylhexosaminidase, lysosomal

Reaction: Chondroitin sulfate B / dermatan sulfate (IdoA2S-GalNAc4S), degradation product 1 (MNXM10941) + H2O (WATER) = N-acetyl-D-galactosamine (MNXM1105933) + Chondroitin sulfate B / dermatan sulfate (IdoA2S-GalNAc4S), degradation product 2 (MNXM8401)
Not balanced or not checked.
Compounds:
- Chondroitin sulfate B / dermatan sulfate (IdoA2S-GalNAc4S), degradation product 1 (MNXM10941; biggM:cs_b_deg1)
- H2O (WATER; mnx:WATER), H2O, charge 0, SMILES [H]O[H]
- N-acetyl-D-galactosamine (MNXM1105933; chebi:28037), C8H15NO6, charge 0, SMILES CC(=O)N[C@H]1C(O)O[C@H](CO)[C@H](O)[C@@H]1O
- Chondroitin sulfate B / dermatan sulfate (IdoA2S-GalNAc4S), degradation product 2 (MNXM8401; biggM:cs_b_deg2)

The same reaction in each source database:
- BiGG NACHEX3ly (Beta-N-acetylhexosaminidase, lysosomal): N-Acetyl-D-galactosamine + Chondroitin sulfate B / dermatan sulfate (IdoA2S-GalNAc4S), degradation product 2 = Chondroitin sulfate B / dermatan sulfate (IdoA2S-GalNAc4S), degradation product 1 + H2O H2O
